GPR155: pathway-derived functional interactions
Reactome functional interaction network. Organism: Homo sapiens.

GPR155 is acted on by [expression control] EP300.